Short loop commonality and a landscape of short loop commonality among proteins with mutations in the AML PPIN
Short loop functional commonality identified in leukaemia proteome highlights crucial protein sub-networks. Sun Sook Chung, et al. NAR Genom Bioinform. 2021 Mar;3(1):lqab010. PMC7936661, F3

Schematic representation of short loop commonality and a landscape of short loop commonality among proteins with mutations in the AML PPIN. (A) ‘Short loop commonality’ is defined as the association of proteins having the same or similar short loop interactions, but not involving direct interaction of the proteins themselves. For example, X forms short loops with AB, BC and CD pairs and Y also forms short loops with AB, BC and CD but there is no direct interaction between X and Y. The short loop commonality pair of X and Y is annotated with a symbol of a loop (∞). (B andC) Short loop commonality, similarity of short loops between proteins, was calculated by comparing sets of protein interacting partner pairs for all proteins in the AML PPIN. In total 183 proteins (shown in light blue circles) account for 224 pairs of short loop commonality, which are annotated as line edges with a loop (∞) symbol. Functional enrichment of each cluster was measured by ClueGO () and nodes are coloured when proteins have enriched functional terms in the cluster. Detailed protein pairs and enriched functional terms are listed in . (B) Among the commonality pairs, a cluster consists of proteins involved in the PI3K pathway. This cluster can be divided into two subsets enriched with the RTK proteins (e.g. FLT3, KIT, ERBB2, PDGFRB and MET (right)) and their short loop interacting partners (e.g. PIK3R1, PTPRJ, PTPN11, CBL and CBLB (left)). Nodes with double border lines are druggable or potentially druggable proteins predicted by DGIdb () and edges are annotated in double red lines when a commonality pair has common drug interactions. The whole short loop commonality networks in the AML PPIN are available in a Cytoscape file format (ShortLoop_Commonality_leukaemia.cys) uploaded in (https://github.com/suns-chung/ShortLoopCommonality/).

Text mining of the figure suggests these Homo sapiens genes: BCR, KIT, MST1R, INSR, FLT3, MPL, PTPRJ, PTPRB, PTPRG, FCGR2B, PKD1, SHC1, CBL, TNS4, CBLB, FGR, SOS1
